Pathway figure: Chemical structures and metabolic pathway for 1,4-butanediol to gamma-hydroxybutyric acid (generally referred to as gamma-hydroxybutyrate (GHB))
Paper: Butanediol conversion to gamma-hydroxybutyrate markedly reduced by the alcohol dehydrogenase blocker fomepizole. Evangelia Liakoni, et al. Clin Pharmacol Ther. ;105(5):1196-1203. PMC6465153, F1
